MNXR202791: reaction in the MetaNetX namespace

Reaction: 2 UTP = 2 diphosphate + 2',3'-c-di-UMP
Mass and charge balanced.
Compounds:
- UTP (MNXM1101474; chebi:46398), C9H11N2O15P3, charge -4, SMILES O=C1C=CN([C@@H]2O[C@H](COP(=O)([O-])OP(=O)([O-])OP(=O)([O-])[O-])[C@@H](O)[C@H]2O)C(=O)N1
- diphosphate (MNXM11; chebi:33019), HO7P2, charge -3, SMILES [H]OP(=O)([O-])OP(=O)([O-])[O-]
- 2',3'-c-di-UMP (MNXM1409525; chebi:228233), C18H20N4O16P2, charge -2, SMILES O=C1C=CN([C@@H]2O[C@@H]3COP(=O)([O-])O[C@@H]4[C@H](O)[C@@H](COP(=O)([O-])O[C@H]3[C@H]2O)O[C@H]4N2C=CC(=O)NC2=O)C(=O)N1

The same reaction in each source database:
- Rhea 78003: 2 UTP = 2',3'-c-di-UMP + 2 diphosphate
